Organism: Cupriavidus pinatubonensis (strain JMP 134 / LMG 1197) (Cupriavidus necator (strain JMP 134))

Sub-pathway: UDP from UMP (UMPK route)
Step 1 of 1: Uridylate kinase, gene pyrH (Reut_A1879), UniProt Q470D9, EC 2.7.4.22
  UMP + ATP = UDP + ADP [RHEA:24400]
  Regulation: Inhibited by UTP.
  Location: Cytoplasm
  Function: Catalyzes the reversible phosphorylation of UMP to UDP.
  Evidence for the pathway: by sequence model

Sub-pathway: CTP from UDP
Step 2 of 2: CTP synthase, gene pyrG (Reut_A1088), UniProt Q473G7, EC 6.3.4.2
  UTP + L-glutamine + ATP + H2O = CTP + L-glutamate + ADP + phosphate + 2 H(+) [RHEA:26426]
  L-glutamine + H2O = L-glutamate + NH4(+) [RHEA:15889]
  UTP + NH4(+) + ATP = CTP + ADP + phosphate + 2 H(+) [RHEA:16597]
  Regulation: Allosterically activated by GTP, when glutamine is the substrate; GTP has no effect on the reaction when ammonia is the substrate. The allosteric effector GTP functions by stabilizing the protein conformation that binds the tetrahedral intermediate(s) formed during glutamine hydrolysis. Inhibited by the product CTP, via allosteric rather than competitive inhibition.
  Evidence for the pathway: by sequence model

Pathway: CTP biosynthesis via de novo pathway (pyrimidine metabolism) in Cupriavidus pinatubonensis (strain JMP 134 / LMG 1197) (Cupriavidus necator (strain JMP 134)).
